# Lipoate Biosynthesis and Incorporation I (PW002107)

Organism: Escherichia coli K-12 MG1655
Source: ECMDB

## Proteins
Lipoyl synthase (lipA, b0628, P60716); Octanoyltransferase (lipB, b0630, P60720)

## Metabolites
5'-Deoxyadenosine; Hydrogen ion; L-Methionine